The AST pathway and glutamate biosynthesis in P
The Arginine Regulatory Protein Mediates Repression by Arginine of the Operons Encoding Glutamate Synthase and Anabolic Glutamate Dehydrogenase in Pseudomonas aeruginosa. Shehab Hashim, et al. J Bacteriol. 2004 Jun;186(12):3848-3854. PMC419967, F1

The AST pathway and glutamate biosynthesis in P. aeruginosa PAO1. Only key intermediates and enzymes related to this report are shown. NADP-GDH (GdhA), anabolic NADP-dependent GDH; NAD-GDH (GdhB), catabolic NAD-dependent GDH; GOGAT, GltBD; Glu, glutamate, α-KG, α-ketoglutarate; CoA, coenzyme A.

Candidate Homo sapiens genes, from OCR of the figure and alias matching: GNAS, GNAL, WDTC1
